TRIP11 (thyroid hormone receptor interactor 11)
Signalling relations curated in SPIKE. Organism: Homo sapiens.

- Interacts with: HLA-B (Y2H) [PMID 17145710, 17353931]; TRIP6 (Y2H) [PMID 17145710, 17353931]; RB1 (IP) [PMID 16713569]